L-tryptophan degradation III (eukaryotic)
GO-CAM causal activity model. Organism: Saccharomyces cerevisiae S288C.
Gene products: BNA1, BNA2, BNA3, BNA4, BNA5, BNA6, BNA7, NMA1, NMA2, QNS1

Activities:
1. indoleamine 2,3-dioxygenase activity, enabled by BNA2 [GO_REF:0000123]
   dioxygen + L-tryptophan zwitterion => N-formyl-L-kynurenine zwitterion [GO_REF:0000123]
   occurs in: cytosol [GO_REF:0000123]
   part of: L-tryptophan catabolic process [GO_REF:0000123]

2. arylformamidase activity, enabled by BNA7 [GO_REF:0000123]
   N-formyl-L-kynurenine zwitterion + water => L-kynurenine zwitterion + hydron + formate [GO_REF:0000123]
   occurs in: cytosol [GO_REF:0000123]
   part of: L-tryptophan catabolic process [GO_REF:0000123]

3. arylformamidase activity, enabled by BNA3 [GO_REF:0000123]
   water + N-formyl-L-kynurenine zwitterion => hydron + formate + L-kynurenine zwitterion [GO_REF:0000123]
   occurs in: cytosol [GO_REF:0000123]
   part of: L-tryptophan catabolic process [GO_REF:0000123]

4. kynurenine 3-monooxygenase activity, enabled by BNA4 [GO_REF:0000123]
   hydron + dioxygen + NADPH(4-) + L-kynurenine zwitterion => water + 3-hydroxy-L-kynurenine zwitterion + NADP(3-) [GO_REF:0000123]
   occurs in: cytosol [GO_REF:0000123]
   part of: L-tryptophan catabolic process [GO_REF:0000123]

5. kynureninase activity, enabled by BNA5 [GO_REF:0000123]
   water + 3-hydroxy-L-kynurenine zwitterion => hydron + 3-hydroxyanthranilate + L-alanine zwitterion [GO_REF:0000123]
   occurs in: cytosol [GO_REF:0000123]
   part of: L-tryptophan catabolic process [GO_REF:0000123]

6. 3-hydroxyanthranilate 3,4-dioxygenase activity, enabled by BNA1 [GO_REF:0000123]
   dioxygen + 3-hydroxyanthranilate => hydron + cis,cis-2-amino-3-(3-oxoprop-1-enyl)but-2-enedioate [GO_REF:0000123]
   occurs in: cytosol [GO_REF:0000123]
   part of: L-tryptophan catabolic process [GO_REF:0000123]

7. 
   cis,cis-2-amino-3-(3-oxoprop-1-enyl)but-2-enedioate => water + quinolinic acid [GO_REF:0000123]
   occurs in: cytosol [GO_REF:0000123]
   part of: L-tryptophan catabolic process [GO_REF:0000123]

8. nicotinate-nucleotide diphosphorylase (carboxylating) activity, enabled by BNA6 [GO_REF:0000123]
   hydron + quinolinic acid + 5-O-phosphonato-alpha-D-ribofuranosyl diphosphate(5-) => carbon dioxide + diphosphoric acid + nicotinate D-ribonucleotide(2-) [GO_REF:0000123]
   occurs in: cytosol [GO_REF:0000123]
   part of: L-tryptophan catabolic process [GO_REF:0000123]

9. nicotinate-nucleotide adenylyltransferase activity, enabled by NMA2 [GO_REF:0000123]
   nicotinate D-ribonucleotide(2-) + hydron + ATP(4-) => deamido-NAD(2-) + diphosphoric acid [GO_REF:0000123]
   occurs in: cytosol [GO_REF:0000123]
   part of: L-tryptophan catabolic process [GO_REF:0000123]

10. nicotinate-nucleotide adenylyltransferase activity, enabled by NMA1 [GO_REF:0000123]
   hydron + ATP(4-) + nicotinate D-ribonucleotide(2-) => diphosphoric acid + deamido-NAD(2-) [GO_REF:0000123]
   occurs in: cytosol [GO_REF:0000123]
   part of: L-tryptophan catabolic process [GO_REF:0000123]

11. NAD+ synthase (glutamine-hydrolyzing) activity, enabled by QNS1 [GO_REF:0000123]
   water + ATP(4-) + L-glutamine zwitterion + deamido-NAD(2-) => hydron + diphosphoric acid + L-glutamate(1-) + adenosine 5'-monophosphate(2-) + NAD(1-) [GO_REF:0000123]
   occurs in: cytosol [GO_REF:0000123]
   part of: L-tryptophan catabolic process [GO_REF:0000123]